XRCC4
Type: protein
Organism: Homo sapiens
Identifier: Q13426
Protein name: DNA repair protein XRCC4

Targets:
- XRCC4 up-regulates DNA_repair (phenotype) (indirect). PMID 10854421
- XRCC4 up-regulates the activity of DNA-PK (complex) by binding. PMID 26774286
- XRCC4 is a component of Lig4-Xrcc4 complex (complex). PMID 19837014